hopanoid biosynthesis (bacteria)

Source: MetaCyc pathway diagram

Identifier: PWY-7072

Processes:
1. 2 (2E,6E)-farnesyl diphosphate => diphosphate + presqualene diphosphate
   catalysed by: SQS [endoplasmic reticulum] (inhibited by zaragozic acid C [endoplasmic reticulum]); SQS1 [endoplasmic reticulum]; HpnD; squalene synthetase; squalene synthase; SQS2 [endoplasmic reticulum]; Squalene synthase-like 1
2. H2O + presqualene diphosphate => diphosphate + hydroxysqualene
   catalysed by: HpnC
3. FADH2 + hydroxysqualene => H2O + H+ + squalene + FAD
   catalysed by: HpnE
4. squalene => hop-22(29)-ene
   catalysed by: squalene hopene cyclase [membrane] (inhibited by n-octyl-β-D-thioglucopyranoside [membrane], Triton X-100 [membrane]); hydroxyhopane synthase; Shc (needs or is activated by taurodeoxycholate [plasma membrane]) (inhibited by diethylpyrocarbonate [plasma membrane], p-chloromercuribenzoate [plasma membrane], dodecyldimethylamine oxide [plasma membrane], 2-azasqualene [plasma membrane], AMO-1618 [plasma membrane], Cu2+ [plasma membrane], Fe2+ [plasma membrane], N-ethylmaleimide [plasma membrane], (2E,6E)-farnesol [plasma membrane], dodecyltrimethylammonium [plasma membrane]); HpnF
5. A(H2) + SAM + hop-22(29)-ene => met + adenosyl hopane + A + H+
   catalysed by: HpnH
6. H2O + adenosyl hopane => ribosyl hopane + adenine
   catalysed by: HpnG
7. ribosyl hopane => formyl hopane
8. A(H2) + formyl hopane => A + bacteriohopanetetrol
9. bacteriohopanetetrol + methylcobalamin + SAM => cob(III)alamin + 5'-deoxyadenosine + met + 2-methylbacteriohopanetetrol
   catalysed by: HpnP
10. glu + formyl hopane => 2-oxoglutarate + aminobacteriohopanetriol
   catalysed by: HpnO
11. H2O + squalene => hopan-22-ol
   catalysed by: hydroxyhopane synthase; squalene hopene cyclase [membrane]; Shc; HpnF
12. hopan-22-ol + SAM + methylcobalamin => met + 5'-deoxyadenosine + cob(III)alamin + 2-methyldiplopterol
   catalysed by: HpnP
13. squalene + H2O => tetrahymanol
   catalysed by: tetrahymanol synthase [membrane]
14. tetrahymanol + methylcobalamin + SAM => met + 5'-deoxyadenosine + 2-methyltetrahymanol + cob(III)alamin
   catalysed by: HpnP
